Pathway figure: NFKB signalling pathway
Paper: Modulation of activation-associated host cell gene expression by the apicomplexan parasite Theileria annulata. Zeeshan Durrani, et al. Cell Microbiol. 2012 Sep;14(9):1434-1454. PMC3532605, F7
Automatic matches of the figure's words to Homo sapiens gene names (unchecked): FLT1, EGF, TGFBR3, NGF, TGFA, LTA, TLR3, TLR10, CD40, 100187907, TIRAP, ZAP70, PLCG2, RELA, RELB, MB

Caption: NF-κB signalling pathway. The genes which are coloured are differentially expressed in TBL20 compared with BL20; red = up in TBL, green = down in TBL. The arrows are beside genes present in the infected cell-modulated list (1214). For example, means super-up in BL20-LPS|up in TBL20 compared with BL20. The data for IL-1R/TLR and growth factor receptor are exploded in two boxes.
